Possible Homo sapiens genes, matched automatically to the figure's text: MYD88, IRAK1, IRAK4, TRAF3, TRAF6, TBK1, IRF3, TIRAP

Caption: The Toll-like receptor (TLR)-4 signaling pathway in alcoholic liver disease. Engagement of the TLR-4 receptor results in activation of two distinct pathways: The myeloid differentiation primary response gene 88 (MyD88)-dependent pathway, which results in activation of nuclear factor (NF) κB and proinflammatory cytokines and the MyD88-independent pathway, which activates transcription factor interferon regulatory factor (IRF) 3 and induces type I interferons.NOTE: I κkα, I κB kinase α; Iκkβ, IκB kinase β; p65, subunit 65 kD; p50, subunit 50 kD; Ikβ, Iκβ kinase; Ikkγ, IκB kinase γ; IRAK1/4, interleukin 1/4 receptor–associated kinase; TRAF6, TNF receptor–associated factor 6; TRAF3, TNF receptor–associated factor 3; TBK, TANK-binding kinase; TRIF, TIR domain–containing adaptor–inducing IFNβ; TRAP, Toll-interleukin 1 receptor (TIR) domain–containing adaptor protein; TRAM, TRIF-related adaptor molecule; TBK/IKKɛ, TANK binding kinase.
Paper: Focus On: Alcohol and the Liver. Gyongyi Szabo, et al. Alcohol Res Health. 2010;33(1-2):87-96. PMC3860520, Figure 3
Pathway figure: Toll-like receptor (TLR)-4 signaling pathway in alcoholic liver disease
